CK and hormonal crosstalks during biotic stress responses
Cytokinin cross-talking during biotic and abiotic stress responses. José A. O’Brien, et al. Front Plant Sci. 2013;4:451. PMC3833016, F2

CK and hormonal crosstalks during biotic stress responses. Pathogen attacks stimulated by PAMP-triggered immunity (PTI) and effector-triggered immunity (ETI) correlate with a dramatic production of SA and CK. The accumulation of CK will induce the production and accumulation of phytoalexins in a SA-independent manner and also enhance the SA-dependent immunity. In response to pathogens, NPR1 monomerizes and translocates to the nucleus where it interacts with TGA3. The NPR1-TGA3 activity is further regulated through interaction with the type-B ARR2 response regulator, a component of the CK signaling pathway. The TGA3-NPR1-ARR2 complex is required to induce the SA-mediated resistance and to trigger the expression of PR1 and PR2. High CK levels, induced after pathogen attacks, can activate the CRF5-mediated branch of the CK signaling pathway and contribute to the regulation of the PR1, PR3, PR4, and PR5 expression.

Text mining of the figure suggests these Homo sapiens genes: TMEM37, ARRB2, RPS2, PRTN3, NPR1
